clorprenaline
Danio rerio, Comparative Toxicogenomics Database, MeSH C004350

Clorprenaline results in increased activity of protein:
- ache, cat, sod1 (PMID 37059383)

Clorprenaline results in increased expression of mRNA:
- gap43, mbpa, syn2a (PMID 37059383)

Clorprenaline results in decreased expression of mRNA:
- elavl3 (PMID 37059383)

Clorprenaline affects the expression of mRNA:
- shha (PMID 37059383)

Effects on cell and tissue processes:
- clorprenaline results in increased membrane lipid catabolic process, in Embryo, Nonmammalian (PMID 37059383)
- clorprenaline results in increased positive regulation of heart rate, in Heart (PMID 37059383)
